Organism: Schizosaccharomyces pombe (strain 972 / ATCC 24843) (Fission yeast)

Member: Succinate dehydrogenase cytochrome B subunit, mitochondrial, gene sdh3, UniProt O74882
  Cofactors: heme
  Location: Mitochondrion inner membrane; Multi-pass membrane protein
  Function: Membrane-anchoring subunit of succinate dehydrogenase (SDH) that is involved in complex II of the mitochondrial electron transport chain and is responsible for transferring electrons from succinate to ubiquinone (coenzyme Q).
Member: Succinate dehydrogenase [ubiquinone] cytochrome b small subunit, mitochondrial, gene sdh4, UniProt Q9P7X0
  Location: Mitochondrion inner membrane; Multi-pass membrane protein
  Function: Membrane-anchoring subunit of succinate dehydrogenase (SDH) that is involved in complex II of the mitochondrial electron transport chain and is responsible for transferring electrons from succinate to ubiquinone (coenzyme Q).

Sub-pathway: isocitrate from oxaloacetate
Step 1 of 2: Probable citrate synthase, mitochondrial, gene cit1, UniProt Q10306, EC 2.3.3.16
  oxaloacetate + acetyl-CoA + H2O = citrate + CoA + H(+) [RHEA:16845]
  Location: Mitochondrion matrix
Step 2 of 2: Aconitate hydratase, mitochondrial, gene SPAC24C9.06c, UniProt O13966, EC 4.2.1.3
  citrate = D-threo-isocitrate [RHEA:10336]
  Cofactors: [4Fe-4S] cluster
  Location: Mitochondrion

Sub-pathway: succinate from succinyl-CoA (ligase route)
Step 1 of 1: Succinate--CoA ligase [ADP-forming] subunit alpha, mitochondrial, gene SPAC16E8.17c, UniProt O13750, EC 6.2.1.5
  succinate + ATP + CoA = succinyl-CoA + ADP + phosphate [RHEA:17661]
  Location: Mitochondrion
  Evidence for the pathway: by sequence model
Step 1 of 1: Succinate--CoA ligase [ADP-forming] subunit beta, mitochondrial, gene SPCC1620.08, UniProt O94415, EC 6.2.1.5
  succinate + ATP + CoA = succinyl-CoA + ADP + phosphate [RHEA:17661]
  Cofactors: Mg(2+)
  Location: Mitochondrion
  Function: Succinyl-CoA synthetase functions in the citric acid cycle (TCA), coupling the hydrolysis of succinyl-CoA to the synthesis of ATP and thus represents the only step of substrate-level phosphorylation in the TCA. The beta subunit provides nucleotide specificity of the enzyme and binds the substrate succinate, while the binding sites for coenzyme A and phosphate are found in the alpha subunit.
  Evidence for the pathway: by sequence model

Sub-pathway: fumarate from succinate (eukaryal route)
Step 1 of 1: Probable succinate dehydrogenase [ubiquinone] flavoprotein subunit, mitochondrial, gene sdh1, UniProt Q9UTJ7, EC 1.3.5.1
  a quinone + succinate = fumarate + a quinol [RHEA:40523]
  Cofactors: FAD
  Location: Mitochondrion inner membrane; Peripheral membrane protein; Matrix side
  Evidence for the pathway: by similarity
Step 1 of 1: Succinate dehydrogenase [ubiquinone] iron-sulfur subunit, mitochondrial, gene sdh2, UniProt P21911, EC 1.3.5.1
  a quinone + succinate = fumarate + a quinol [RHEA:40523]
  Cofactors: [2Fe-2S] cluster, [3Fe-4S] cluster, [4Fe-4S] cluster
  Location: Mitochondrion inner membrane; Peripheral membrane protein; Matrix side
  Function: Iron-sulfur protein (IP) subunit of succinate dehydrogenase (SDH) that is involved in complex II of the mitochondrial electron transport chain and is responsible for transferring electrons from succinate to ubiquinone (coenzyme Q).

Sub-pathway: (S)-malate from fumarate
Step 1 of 1: Fumarate hydratase, mitochondrial, gene fum1, UniProt O94552, EC 4.2.1.2
  (S)-malate = fumarate + H2O [RHEA:12460]
  Location: Mitochondrion matrix. Cytoplasm. Nucleus
  Function: Catalyzes the reversible stereospecific interconversion of fumarate to L-malate. In mitochondrion, catalyzes the hydration of fumarate to L-malate in the tricarboxylic acid (TCA) cycle to facilitate a transition step in the production of energy in the form of NADH. In cytoplasm and nucleus, involved in DNA repair in response to DNA damage: following DNA double-strand breaks (DSBs), translocates from the cytosol to the nucleus and promotes DNA repair by catalyzing the dehydration of L-malate to fumarate.
  Evidence for the pathway: by similarity

Pathway: tricarboxylic acid cycle (carbohydrate metabolism) in Schizosaccharomyces pombe (strain 972 / ATCC 24843) (Fission yeast).
